GBGT1 (Homo sapiens): relations recorded in HumanCyc
Pathway Commons derived these pairs by rule from the database's reactions. Any PMIDs belong to those reactions, and may not test the pair.

GBGT1 catalyses a step that follows the step catalysed by GALE [PMID 15175331, 23255552].
GBGT1 catalyses a step that precedes the step catalysed by NME1 [PMID 9924799, 23255552]; NME2 [PMID 9924799, 23255552]; NME2P1 [PMID 23255552]; NME3 [PMID 23255552]; NME4 [PMID 9098850, 23255552]; NME5 [PMID 23255552]; NME6 [PMID 23255552]; NME7 [PMID 23255552]; RRM1 [PMID 16376858, 23255552]; RRM2 [PMID 16376858, 23255552]; RRM2B [PMID 23255552].